Signalling family: Cytokine: RTK
Organism: Homo sapiens
Source: ICELLNET v2

Ligand -> receptor pairs (+ joins subunits):
IL34+CSF1 -> CSF1R (PMID 26095744)
CSF1 -> CSF1R (PMID 26095744)
IL34 -> CSF1R (PMID 26095744)
FLT3LG -> FLT3 (PMID 21389326)
KITLG -> KIT (PMID 17662946)
PDGFA -> PDGFRA (PMID 15207811, 9739761)
PDGFB -> PDGFRA (PMID 15207811, 9739761)
PDGFC -> PDGFRA (PMID 15207811, 9739761)
PDGFD -> PDGFRB (PMID 11331881)
PDGFB -> PDGFRB (PMID 15207811, 9739761)

Ligand-side genes: CSF1 (Macrophage colony-stimulating factor 1); FLT3LG (Fms-related tyrosine kinase 3 ligand); IL34 (Interleukin-34); KITLG (Kit ligand); PDGFA (Platelet-derived growth factor subunit A); PDGFB (Platelet-derived growth factor subunit B); PDGFC (Platelet-derived growth factor C); PDGFD (Platelet-derived growth factor D)
Receptor genes: CSF1R (Macrophage colony-stimulating factor 1 receptor); FLT3 (Receptor-type tyrosine-protein kinase FLT3); KIT (Mast/stem cell growth factor receptor Kit); PDGFRA (Platelet-derived growth factor receptor alpha); PDGFRB (Platelet-derived growth factor receptor beta)